Curated chemical-gene interactions, Comparative Toxicogenomics Database
Organism: Sus scrofa

Effects on cell and tissue processes:
- [bisphenol A affects short-chain fatty acid metabolic process] which results in decreased abundance of the compound, in Cecum (PMID 38154151)
- Glutamine inhibits the reaction [[bisphenol A affects short-chain fatty acid metabolic process] which results in decreased abundance of the compound], in Cecum (PMID 38154151)

Compound: Fatty Acids, Volatile (MeSH D005232)
